1,5-anhydro-4-deoxy-D-glycero-hex-3-en-2-ulose Delta3-Delta1-isomerase
KEGG reaction R09705

Equation:
1,5-Anhydro-4-deoxy-D-glycero-hex-3-en-2-ulose <=> 1,5-Anhydro-4-deoxy-D-glycero-hex-1-en-3-ulose

Compounds:
* 1,5-Anhydro-4-deoxy-D-glycero-hex-3-en-2-ulose (C19822, C6H8O4)
* 1,5-Anhydro-4-deoxy-D-glycero-hex-1-en-3-ulose (C19826, C6H8O4)

Enzymes:
* 5.3.3.16 Transferred to (EC 5.3.2.7)
